Curated chemical-gene interactions, Comparative Toxicogenomics Database
Organism: Ovis aries

The compound results in increased expression of protein:
- ESR1, ESR2 (PMID 14652134)
- CDKN1B (PMID 21722727)

The compound results in decreased susceptibility to protein:
- FSHB (PMID 25778539)

Interactions in context:
- the compound inhibits the reaction [FSHB protein results in increased abundance of AR protein] (PMID 25778539)
- [the compound co-treated with FSHB protein] results in increased expression of GDF9 mRNA (PMID 25778539)
- the compound inhibits the reaction [FSHB protein results in increased abundance of Estradiol] (PMID 25778539)

Effects on cell and tissue processes:
- the compound inhibits the reaction [FSHB protein results in increased ovarian follicle development], in Ovary (PMID 25778539)

Compound: Diethylstilbestrol (MeSH D004054)
